Signaling by NOTCH1 (SBML model, repository luiz-ladeira/reactome_to_celldesigner_converter) (part 2 of 2)

Publication: PMID 18296446, PMID 9819428, PMID 19524514, PMID 9462510, PMID 9315665, PMID 11006133, PMID 15574878, PMID 18043734, PMID 15824097, PMID 17003037, PMID 12530964, PMID 11740940, PMID 18077452, PMID 19726682, PMID 10882063, PMID 12354787, PMID 9244301, PMID 10206645, PMID 9620803, PMID 10879540, PMID 9694793, PMID 10713164, PMID 14980219, PMID 18374649, PMID 12050117, PMID 12391150, PMID 16530044, PMID 7566092, PMID 20972443, PMID 15107403, PMID 11044625, PMID 10964718, PMID 17114293, PMID 8687460, PMID 8649374, PMID 8001118, PMID 15546612, PMID 11461910, PMID 11585921, PMID 18094723, PMID 16256737, PMID 14567914, PMID 15965470, PMID 9590294, PMID 11226752, PMID 16284625, PMID 17028573, PMID 20418862, PMID 15652348, PMID 18237417, PMID 8313469, PMID 19567869, PMID 18628966
Annotated as: Reactome R-HSA-1980143, GO:0007219

NOTCH1 functions as both a transmembrane receptor presented on the cell surface and as a transcriptional regulator in the nucleus.NOTCH1 receptor presented on the plasma membrane is activated by a membrane bound ligand expressed in trans on the surface of a neighboring cell. In trans, ligand binding triggers proteolytic cleavage of NOTCH1 and results in release of the NOTCH1 intracellular domain, NICD1, into the cytosol.NICD1 translocates to the nucleus where it associates with RBPJ (also known as CSL or CBF) and mastermind-like (MAML) proteins (MAML1, MAML2 or MAML3; possibly also MAMLD1) to form NOTCH1 coactivator complex. NOTCH1 coactivator complex activates transcription of genes that possess RBPJ binding sites in their promoters.

3. NOTCH1 stimulates MYC transcription: MYC gene [nucleoplasm] [nucleoplasm] => MYC [nucleoplasm] [nucleoplasm]
   stimulator: NOTCH1 Coactivator Complex:MYC Gene [nucleoplasm] [nucleoplasm]
   Reactome R-HSA-1980067, PMID 17114293
   Binding of the NOTH1 Coactivator Complex to the MYC promoter stimulates MYC transcription (Palomero et al. 2006).
4. Ubiquitination of DLL/JAG ligands upon binding to NOTCH1: Ub [cytosol] [cytosol] + DLL/JAG:NOTCH1 [plasma membrane] [plasma membrane] => Ub-DLL/JAG:NOTCH1 [plasma membrane] [plasma membrane]
   catalyst: MIB/NEURL [cytosol] [cytosol]
   Reactome R-HSA-1980074, GO:0004842, EC 6.3.2.19, PMID 18043734, PMID 15824097, PMID 12530964, PMID 15829515, PMID 15760269, PMID 16093323
   NOTCH ligands DLL1, DLL4, JAG1 and JAG2 undergo ubiquitination and endocytosis after binding NOTCH1 in trans. In Drosophila, ubiquitination of Delta and Serrate ligands is performed by either Mindbomb or Neuralized ubiquitin ligase. In mammals, there are two Mindbomb homologues, MIB1 and MIB2 and two Neuralized homologues, NEURL (also known as NEUR1) and NEURL1B (also known as NEUR2). Although both Mib1 and Mib2 ubiquitinate Delta (Koo et al. 2005), only Mib1 was shown to be essential for normal development in mice, with Mib1 deficient mice exhibiting typical Notch deficiency phenotypes (Koo et al. 2007). This could be due to different expression patterns of Mib1 and Mib2. While Mib1 is abundantly expressed in embryos and adult tissues, Mib2 expression is limited to adult tissues only (Koo
5. NICD1 traffics to nucleus: NICD1 [cytosol] [cytosol] => NICD1 [nucleoplasm] [nucleoplasm]
   Reactome R-HSA-157926, PMID 9651681, PMID 9604939
   Cytosolic NICD1 translocates to the nucleus.
6. DTX recruits beta-arrestin (ARRB) to NOTCH: ARRB [cytosol] [cytosol] + NOTCH1:DTX [plasma membrane] [plasma membrane] => NOTCH1:DTX:ARRB [plasma membrane] [plasma membrane]
   Reactome R-HSA-1980123, PMID 16284625, PMID 22162134
   Formation of a complex involving NOTCH, Deltex (DTX) and non-visual beta-arrestin (ARRB) has not been directly studied in mammalian cells. The mammalian non-visual beta-arrestins ARRB1 and ARRB2 play a major role in desensitization and endocytosis of G-protein-coupled receptors (GPCRs), and their interaction with GPCRs involves N-terminal beta-arrestin sequences that are homologous to the Deltex-binding N-terminus of Drosophila Kurtz (Mukherjee et al. 2005). Shrub, a core component of the ESCRT-III complex, was recently identified as an important modulator of non-visual beta-arrestin-mediated downregulation of Notch in Drosophila (Hori et al. 2011).
7. ARRB mediates NOTCH1 ubiquitination: NOTCH1:DTX:ARRB [plasma membrane] [plasma membrane] + Ub [cytosol] [cytosol] => Ub-NOTCH1:DTX:ARRB [plasma membrane] [plasma membrane]
   catalyst: Ubiquitin ligase [cytosol] [cytosol]
   Reactome R-HSA-1980118, GO:0004842, EC 6.3.2.19, PMID 16284625
   Ubiquitination of NOTCH1 mediated by DTX-recruited beta-arrestins (ARRB) has not been directly studied in mammals. Non-visual beta arrestins ARRB1 and ARRB2 are known to facilitate ubiquitination and downregulation of GPCRs and IGF1R.
8. NEXT1 is cleaved to produce NICD1: NEXT1 [plasma membrane] [plasma membrane] => NOTCH1(1721-1753) [plasma membrane] [plasma membrane] + NICD1 [cytosol] [cytosol]
   catalyst: gamma-secretase complex [plasma membrane] [plasma membrane]
   Reactome R-HSA-157353, GO:0004190, EC 3.4.23.1, EC 3.4.23.15, EC 3.4.23.20, EC 3.4.23.25, EC 3.4.23.32, EC 3.4.23.34, PMID 12209127, PMID 10206645, PMID 9620803, PMID 10879540, PMID 19151708
   NEXT1 fragment of NOTCH1 is further cleaved at S3 by the presenilin-1 (PSEN1) containing gamma-secretase complex, which releases the intracellular domain NICD1 into the cytosol (Schroeter et al. 1998, De Strooper et al. 1999, Huppert et al. 2000, Fortini et al. 2002). PIN1, a prolyl isomerase, was recently found to bind phosphorylated Ser/Thr-Pro motifs in the cytoplasmic domain of NOTCH1 and potentiate NEXT1 cleavage by gamma-secretase. This generates a positive loop in NOTCH1 signaling since PIN1 is a transcriptional target of NICD1 (Rustighi et al. 2009).
9. Phosphorylated NICD1 binds FBXW7: FBXW7:SKP1:CUL1:RBX1 [nucleoplasm] [nucleoplasm] + p-NICD1 [nucleoplasm] [nucleoplasm] => p-NICD1:FBXW7:SKP1:CUL1:RBX1 [nucleoplasm] [nucleoplasm]
   Reactome R-HSA-1912385, PMID 11461910, PMID 15546612, PMID 18094723, PMID 11585921
   The E3 ubiquitin ligase FBXW7, a homologue of C. elegans sel-10, binds phosphorylated NOTCH1 intracellular domain, p-NICD1 (Oberg et al. 2001, Fryer et al. 2004, Wu et al. 2001). FBXW7 is a substrate recognition component of an E3 ubiquitin-protein ligase complex that also contains SKP1, CUL1 and RBX1. FBXW7 has three transcriptional isoforms, known as FBXW7 alpha, FBXW7 beta and FBXWT gamma. While FBXW7 beta is cytosolic, FBXW7 alpha and gamma are nuclear, with FBXW7 gamma localizing to the nucleolus. FBXW7 alpha is the most abundant isoform and the one directly shown to interact with NICD1 (Welcker and Clurman 2008).
10. NBEA translocates to the nucleus: NBEA [cytosol] [cytosol] => NBEA [nucleoplasm] [nucleoplasm]
   Reactome R-HSA-9667638, PMID 26999814
   Neurobeachin (NBEA) is largely present in the cytoplasmic fraction of the cell, but a small portion of NBEA is nuclear. A nuclear localization signal (NLS) maps to the domain of unknown function (DUF1088) of NBEA and plays a role in translocation to the nucleus (Tuand et al. 2016).
11. Ubiquitination of NOTCH1 by ITCH in the absence of ligand: NOTCH1:NUMB:ITCH [plasma membrane] [plasma membrane] + Ub [cytosol] [cytosol] => Ub-NOTCH1:NUMB:ITCH [plasma membrane] [plasma membrane]
   catalyst: NOTCH1:NUMB:ITCH [plasma membrane] [plasma membrane]
   Reactome R-HSA-1912386, GO:0004842, EC 6.3.2.19, PMID 18628966, PMID 19567869
   ITCH, recruited to NOTCH1 indirectly through association with NUMB, ubiquitinates NOTCH1 and targets it for degradation.
12. HES1 binds TLE: TLE [nucleoplasm] [nucleoplasm] + HES1 [nucleoplasm] [nucleoplasm] => HES1:TLE [nucleoplasm] [nucleoplasm]
   Reactome R-HSA-1912359, PMID 8687460, PMID 8649374, PMID 8001118
   Enhancer of split, a Drosophila orthologue of HES, is a basic-helix-loop-helix (bHLH) protein that represses transcription during Drosophila nervous system development. Groucho, the Drosophila homologue of TLE proteins, binds to the WRPW motif of Enhancer of split, resulting in the formation of a transcriptional co-repressor involved in the regulation of neurogenesis, segmentation and sex determination (Paroush et al. 1994). The interaction of HES1 and TLE proteins is conserved in mammals and the WRPW motif of HES1 plays the key role in the formation of HES1:TLE complex (Fisher et al. 1996, Grbavec and Stifani 1996).
13. Complex of NOTCH1 with its ligand is cleaved to produce NEXT1: Ub-DLL/JAG:NOTCH1 [plasma membrane] [plasma membrane] => Ub-DLL/JAG:NOTCH1 fragment [plasma membrane] [plasma membrane] + NEXT1 [plasma membrane] [plasma membrane]
   catalyst: ADAM10/17:Zn2+ [plasma membrane] [plasma membrane]
   Reactome R-HSA-157632, GO:0008237, PMID 19726682, PMID 10882063, PMID 12354787, PMID 9244301, PMID 17401372
   Ligand binding induces a conformational change in NOTCH1, probably through mechanical stretching of NOTCH1 triggered by endocytosis of the ligand attached to the receptor. This conformational change exposes the S2 site in the extracellular region of NOTCH1 and results in cleavage of NOTCH1 by ADAM10 metalloprotease, the mammalian homolog of Kuzbanian (Pan and Rubin, 1997), generating the membrane-anchored NOTCH1 fragment NEXT1.This model is supported by the crystal structure of human NOTCH2 negative regulatory region, showing that NOTCH adopts an autoinhibited conformation where extensive interdomain interactions within the negative regulatory region bury S2. A substantial conformational movement, triggered by ligand binding in trans, is needed to expose S2 (Gordon et al. 2007). After S2 c
14. DTX binds NOTCH1: DTX [cytosol] [cytosol] + NOTCH1 [plasma membrane] [plasma membrane] => NOTCH1:DTX [plasma membrane] [plasma membrane]
   Reactome R-HSA-1980122, PMID 9590294, PMID 11226752, PMID 19000840
   Deltex (DTX) protein family in mammals includes four proteins: DTX1, DTX2, DTX3 and DTX4. Human DTX1 interacts with cdc10/ankyrin repeats of the intracellular domain of NOTCH1 and NOTCH2, similar to the interaction of Drosophila deltex and notch proteins (Matsuno et al. 1998). Studies on mouse deltex proteins showed that the N-terminal region of Dtx1, homologous to the Drosophila deltex domain I, is necessary and sufficient to bind the ankyrin repeats of Notch. Besides Dtx1, this Notch-interacting region is conserved in Dtx2 and Dtx4. Dtx3 lacks most of the N-terminal sequence homologous to Drosophila deltex domain I and cannot bind ankyrin repeats of mouse Notch1, while Dtx1, Dtx2 and Dtx4 bind to it strongly. Dtx3 also has a different class of RING finger domain than the other three delt
15. NOTCH1 Coactivator Complex binds MYC promoter: NOTCH1 Coactivator Complex [nucleoplasm] [nucleoplasm] + MYC gene [nucleoplasm] [nucleoplasm] => NOTCH1 Coactivator Complex:MYC Gene [nucleoplasm] [nucleoplasm]
   Reactome R-HSA-4396371, PMID 17114293
   NICD1, as a part of the NOTCH1 Coactivator Complex, binds to the MYC promoter (Palomero et al. 2006).
16. NICD1 binds HIF1A: HIF1A [nucleoplasm] [nucleoplasm] + NICD1 [nucleoplasm] [nucleoplasm] => NICD1:HIF1A [nucleoplasm] [nucleoplasm]
   Reactome R-HSA-1912396, PMID 16256737
   When the oxygen supply is low, hypoxia-inducible factor 1-alpha (HIF1A) accumulates in the nucleus where it binds and prolongs the half-life of NICD1, resulting in increased NICD1-mediated transcription and consequent inhibition of cellular differentiation.
17. NOTCH1 stimulates HES1 transcription: HES1 gene [nucleoplasm] [nucleoplasm] => HES1 [nucleoplasm] [nucleoplasm]
   stimulator: NOTCH1 Coactivator Complex:HES1 Gene [nucleoplasm] [nucleoplasm]
   Reactome R-HSA-1980047, PMID 7566092
   NOTCH1 coactivator complex binds the promoter of HES1 gene and directly stimulates HES1 transcription. HES1 belongs to the bHLH family of transcription factors (Jarriault et al. 1995).
18. NOTCH1 Coactivator Complex binds HES5 promoter: NOTCH1 Coactivator Complex [nucleoplasm] [nucleoplasm] + HES5 gene [nucleoplasm] [nucleoplasm] => NOTCH1 Coactivator Complex:HES5 Gene [nucleoplasm] [nucleoplasm]
   Reactome R-HSA-4396379, PMID 20972443
   NICD1, as a part of the NOTCH1 Coactivator Complex, binds to the HES5 promoter (Arnett et al. 2010).
19. NICD1 is phosphorylated by CDK8: NOTCH1 Coactivator Complex:CDK8:CCNC [nucleoplasm] [nucleoplasm] + ATP [nucleoplasm] [nucleoplasm] => RBPJ:SNW1 [nucleoplasm] [nucleoplasm] + CREBBP [nucleoplasm] [nucleoplasm] + p-NICD1 [nucleoplasm] [nucleoplasm] + MAML [nucleoplasm] [nucleoplasm] + PCAF [nucleoplasm] [nucleoplasm] + ADP [nucleoplasm] [nucleoplasm] + EP300 [nucleoplasm] [nucleoplasm] + CDK8:CCNC [nucleoplasm] [nucleoplasm]
   catalyst: NOTCH1 Coactivator Complex:CDK8:CCNC [nucleoplasm] [nucleoplasm]
   Reactome R-HSA-1912391, GO:0004693, EC 2.7.11.22, PMID 15546612
   CDK8 phosphorylates conserved serine residues in the TAD and PEST domains of NICD1. Phosphorylation targets NICD1 for ubiquitination and degradation, ultimately terminating transcriptional activity of NOTCH1 (Fryer et al. 2004).
20. NICD1 displaces co-repressor complex from RBPJ (CSL): RBPJ:NCOR corepressor complex [nucleoplasm] [nucleoplasm] + NICD1 [nucleoplasm] [nucleoplasm] => NICD1:RBPJ:SNW1 [nucleoplasm] [nucleoplasm] + NCOR:HDAC:TBL1 [nucleoplasm] [nucleoplasm]
   Reactome R-HSA-1912388, PMID 9694793, PMID 10713164, PMID 18374649, PMID 14980219, PMID 7588063
   In the absence of NICD1, RBPJ (CSL) is bound to a co-repressor complex that includes NCOR proteins, NCOR1 and/or NCOR2 (also known as SMRT) and HDAC histone deacetylases. Both NCOR and HDAC proteins interact with RBPJ (CSL) through a repression domain in RBPJ. When bound to the co-repressor complex, RBPJ (CSL) represses transcription of NOTCH target genes (Kao et al. 1998). The co-repressor complex also contains SNW1 (SKIP), which interacts with RBPJ (CSL) in a repression-domain independent way (Zhou et al. 2000), TBL1X (TBL1) and TBL1XR1 (TBLR1) (Perissi et al. 2004). NICD1 binds to RBPJ (CSL) and SNW1 (SKIP) and displaces NCOR and HDAC proteins (Kao et al. 1998). TBL1X and TBL1XR1 facilitate displacement of NCOR and HDAC and positively regulated NOTCH-mediated transcription probably by r
21. Ubiquitination of NICD1 by FBWX7: Ub [nucleoplasm] [nucleoplasm] + p-NICD1:FBXW7:SKP1:CUL1:RBX1 [nucleoplasm] [nucleoplasm] => FBXW7:SKP1:CUL1:RBX1 [nucleoplasm] [nucleoplasm] + Ub-p-NICD1 [nucleoplasm] [nucleoplasm]
   catalyst: p-NICD1:FBXW7:SKP1:CUL1:RBX1 [nucleoplasm] [nucleoplasm]
   Reactome R-HSA-1852623, GO:0004842, EC 6.3.2.19, PMID 15546612, PMID 11461910, PMID 11585921, PMID 18094723
   Once bound to FBXW7, phosphorylated NICD1 is ubiquitinated, which leads to degradation of NICD1 and downregulation of NOTCH1 signaling. FBXW7-mediated ubiquitination and degradation of NOTCH1 depend on the C-terminally located PEST domain of NOTCH1 (Fryer et al. 2004, Oberg et al. 2001, Wu et al. 2001). The PEST domain in NOTCH1 and the substrate binding WD40 domain in FBXW7 are frequent targets of mutations in T-cell acute lymphoblastic leukemia - T-ALL (Welcker and Clurman 2008).
22. NOTCH1 binds DLK1: DLK1 [plasma membrane] [plasma membrane] + NOTCH1 [plasma membrane] [plasma membrane] => NOTCH1:DLK1 [plasma membrane] [plasma membrane]
   Reactome R-HSA-1980130, PMID 15652348, PMID 18237417, PMID 18700817
   DLK1 is a Delta-like transmembrane protein with six extracellular EGF repeats and a short intracellular tail. DLK1 is encoded by a paternally imprinted gene and, based on mouse studies, is implicated in many developmental processes, such as adipogenesis, hematopoiesis, differentiation of adrenal gland and other neuroendocrine cells, as well as development of the central nervous system. Mice lacking Dlk1 exhibit growth retardation and obesity. Based on studies done in mice and flies, NOTCH1 and DLK1 interact to form a complex, most likely in cis, which results in the inhibition of NOTCH1 signaling by preventing NOTCH1 interaction with DLL and JAG ligands (Baladron et al. 2005, Bray et al. 2008). Besides its inhibitory role, DLK1 may function as a coactivator for NOTCH receptors. DLK1 posses
23. NOTCH1 Coactivator Complex binds HES1 promoter: NOTCH1 Coactivator Complex [nucleoplasm] [nucleoplasm] + HES1 gene [nucleoplasm] [nucleoplasm] => NOTCH1 Coactivator Complex:HES1 Gene [nucleoplasm] [nucleoplasm]
   Reactome R-HSA-4396347, PMID 7566092
   NOTCH1 coactivator complex binds the promoter of HES1 gene and directly stimulates HES1 transcription (Jarriault et al. 1995).
24. NOTCH1 binds JAG2: JAG2 [plasma membrane] [plasma membrane] + NOTCH1 [plasma membrane] [plasma membrane] => JAG2:NOTCH1 [plasma membrane] [plasma membrane]
   Reactome R-HSA-1980044, PMID 9315665, PMID 11006133
   NOTCH1 is activated by JAG2 ligand expressed on a neighboring cell. When the mouse myoblast cell line C2C12 expressing exogenous human NOTCH1 is grown with NIH3T3 cells expressing exogenous human JAG2, myogenic differentiation is inhibited and a NOTCH1 polypeptide that corresponds to the NOTCH intracellular domain appears (Luo et al. 1997).
25. Contactin-1 (CNTN1) binds NOTCH1: NOTCH1:DTX [plasma membrane] [plasma membrane] + CNTN1 [plasma membrane] [plasma membrane] => CNTN1:NOTCH1:DTX [plasma membrane] [plasma membrane]
   Reactome R-HSA-373706, PMID 14567914
   Contactin-1 (CNTN1) is composed of six Ig domains followed by four FNIII repeats and is anchored to the membrane via a glycosyl-phosphatidylinositol (GPI) tail. It is expressed transiently during CNS and PNS development both as GPI-anchored and soluble forms. CNTN1 is a physiological ligand of NOTCH, shown to bind and activate NOTCH1 and NOTCH2 in trans. The activation of NOTCH signaling by CNTN1 is Deltex (DTX)-dependent and promotes oligodendrocyte maturation and myelination.
26. NOTCH1 Coactivator Complex binds promoters of HEY genes: NOTCH1 Coactivator Complex [nucleoplasm] [nucleoplasm] + HEY Genes [nucleoplasm] [nucleoplasm] => NOTCH1 Coactivator Complex:HEY Genes [nucleoplasm] [nucleoplasm]
   Reactome R-HSA-4396382, PMID 10964718, PMID 20972443
   RBPJ binding sites in the promoters of HEY1, HEY2 and HEYL genes are conserved between humans and mice (Maier and Gessler 2000), and human NICD1 was directly shown to bind human HEY2 and HEYL promoters (Arnett et al. 2010).
27. NOTCH1 binds DLL1: DLL1 [plasma membrane] [plasma membrane] + NOTCH1/Fringe-modified NOTCH1 [plasma membrane] [plasma membrane] => DLL1:NOTCH1 [plasma membrane] [plasma membrane]
   Reactome R-HSA-1980039, PMID 18296446, PMID 9819428, PMID 15574878
   The NOTCH1 receptor is activated by binding Delta-like 1 ligand (DLL1), presented on the plasma membrane of a neighboring cell (Jarriault et al. 1998). EGF repeat 12 (EGF12) in the extracellular domain of NOTCH1 appears to be particularly important for interaction of NOTCH1 with DLL1 (Cordle et al. 2008). The affinity of NOTCH1 for DLL1 is increased when NOTCH1 is glycosylated by fringe enzymes (Yang et al 2005).
28. NOTCH1 stimulates HES5 transcription: HES5 gene [nucleoplasm] [nucleoplasm] => HES5 [nucleoplasm] [nucleoplasm]
   stimulator: NOTCH1 Coactivator Complex:HES5 Gene [nucleoplasm] [nucleoplasm]
   Reactome R-HSA-1980078, PMID 20972443
   Binding of the NOTCH1 Coactivator Complex to the HES5 promoter stimulates HES5 transcription (Arnett et al. 2010).
29. NICD1 in complex with RBPJ (CSL) recruits MAML: CREBBP [nucleoplasm] [nucleoplasm] + NICD1:RBPJ:SNW1 [nucleoplasm] [nucleoplasm] + MAML [nucleoplasm] [nucleoplasm] + PCAF [nucleoplasm] [nucleoplasm] + EP300 [nucleoplasm] [nucleoplasm] => NOTCH1 Coactivator Complex [nucleoplasm] [nucleoplasm]
   Reactome R-HSA-1912394, PMID 12050117, PMID 12391150, PMID 16530044
   The minimal functional NOTCH coactivator complex that activates transcription from NOTCH regulatory elements is a heterotrimer composed of MAML (mastermind-like), NICD (NOTCH intracellular domain) and RBPJ (CSL) (Fryer et al. 2002). Structural studies indicate that NOTCH:RBPJ complexes can be pre-assembled on promoters of NOTCH-target genes and that MAML binds to a composite groove created by RBPJ and the NOTCH ankyrin domain (Nam et al. 2006). MAML is able to interact directly with a histone acetyltransferases EP300 (p300) and CREBBP. The presence of EP300 strongly activates NOTCH1 coactivator complex-mediated transcription and this positive effect is blocked by Lys-CoA, a selective inhibitor of EP300 histone acetyltransferase activity (Fryer et al. 2002). NICD1:RBPJ:MAML-mediated transcr
30. NOTCH1 binds DNER: DNER [plasma membrane] [plasma membrane] + NOTCH1:DTX [plasma membrane] [plasma membrane] => DNER:NOTCH1:DTX [plasma membrane] [plasma membrane]
   Reactome R-HSA-1912398, PMID 15965470
   DNER is a transmembrane protein specifically expressed in dendrites and cell bodies of postmitotic neurons. DNER has ten extracellular EGF repeats highly homologous to EGF repeats of Notch and Delta proteins, but does not contain a typical DSL domain. DNER binds NOTCH1 and this interaction involves the first and second EGF repeat of DNER. Activation of NOTCH1 signaling by DNER requires the presence of deltex (DTX1, DTX2 and/or DTX4). The interaction of DNER and NOTCH may be playing an important role in the development of the central nervous system by influencing the differentiation of astrocytes, based on mouse studies.
31. ITCH binds DTX: DTX [cytosol] [cytosol] + ITCH [cytosol] [cytosol] => DTX:ITCH [cytosol] [cytosol]
   Reactome R-HSA-1980125, PMID 17028573
   Genetic studies in Drosophila identified deltex as a positive regulator of Notch signaling, while the Drosophila homologue of ITCH (AIP4) was identified as a negative regulator of Notch signaling and named suppressor of deltex. ITCH and DTX1 interact and form a complex, as determined by co-immunoprecipitaion experiments in human embryonic kidney cell line HEK293 in which tagged recombinant human DTX1 and ITCH were expressed. It is not known whether this complex involves other proteins, but its formation is NOTCH-independent. Both DTX1 and ITCH are ubiquitin ligases. DTX1 is a RING-type ubiquitin ligase, while ITCH is a HECT-type ubiquitin ligase. The ubiquitin ligase activity of either protein is not needed for the formation of the DTX1:ITCH complex, and the inactive ITCH mutant co-immunop
32. NOTCH1 associates with negative regulators NUMB and ITCH: ITCH [cytosol] [cytosol] + NUMB [plasma membrane] [plasma membrane] + NOTCH1 [plasma membrane] [plasma membrane] => NOTCH1:NUMB:ITCH [plasma membrane] [plasma membrane]
   Reactome R-HSA-1980128, PMID 19567869, PMID 8313469
   Genetic studies in Drosophila have identified Numb as an inhibitor of Notch signaling during development of the peripheral and central nervous systems as well as muscle cell differentiation. Both Drosophila and mammalian Numb are asymmetrically localized in dividing precursor cells, ensuring that cells adopt distinct cell fates through suppression of Notch signaling in one daughter cell (Rhyu et al. 1994). NUMB recruits E3 ubiquitin ligase ITCH (AIP4) to NOTCH1 and promotes sorting of NOTCH1 through late endosomes for degradation (McGill et al. 2009).
33. NBEA binds NICD1: NBEA [nucleoplasm] [nucleoplasm] + NICD1 [nucleoplasm] [nucleoplasm] => NICD1:NBEA [nucleoplasm] [nucleoplasm]
   Reactome R-HSA-9667657, PMID 21505516, PMID 28620760, PMID 23153818, PMID 26999814, PMID 22608692, PMID 19799767
   In the nucleus, NBEA binds to the NOTCH1 intracellular domain (NICD1). This interaction involves the DPBW module of NBEA, which consists of DUF1088, PH-like, and BEACH domains, and WD40 repeats. NBEA negatively regulates transcription of NOTCH1-target genes through an unknown mechanism (Tuand et al. 2016). The interaction between NBEA and NOTCH1 may be relevant for the etiology of the autism spectrum disorders (ASD), as NBEA is an ASD candidate gene (Nuytens et al. 2013) while NOTCH signaling plays an important role in neuronal development (reviewed by Cau and Blader 2009, Ables et al. 2011, Giniger 2012, Zhang et al. 2018).
34. ITCH ubiquitinates DTX: Ub [cytosol] [cytosol] + DTX:ITCH [cytosol] [cytosol] => Ub-DTX:ITCH [cytosol] [cytosol]
   catalyst: DTX:ITCH [cytosol] [cytosol]
   Reactome R-HSA-1912357, GO:0004842, EC 6.3.2.19, PMID 17028573
   ITCH ubiquitinates DTX, targeting it for degradation.
35. NOTCH1 binds JAG1: JAG1 [plasma membrane] [plasma membrane] + NOTCH1 [plasma membrane] [plasma membrane] => JAG1:NOTCH1 [plasma membrane] [plasma membrane]
   Reactome R-HSA-1980042, PMID 19524514, PMID 9462510
   NOTCH1 is activated by JAG1 ligand expressed on a neighboring cell. Based on mouse studies, activation of NOTCH1 by JAG1 may be important in angiogenesis (Benedito et al. 2009). In addition, human JAG1 was shown to inhibit granulocytic differentiation of 32D mouse myeloid progenitors expressing Notch1 (Li et al. 1998).
36. NOTCH1 binds DLL/JAG ligand in cis: DLL/JAG [plasma membrane] [plasma membrane] + NOTCH1 [plasma membrane] [plasma membrane] => NOTCH1:DLL/JAG [plasma membrane] [plasma membrane]
   Reactome R-HSA-1980138, PMID 18660822, PMID 20418862
   Binding of NOTCH1 to DLL/JAG ligands expressed in the same cells (in cis) blocks NOTCH1 activation by DLL/JAG ligands expressed on neighboring cells (in trans). Cis-inhibiton of NOTCH signaling can amplify small differences in NOTCH and DLL/JAG levels between neighboring cells.
37. MAML in complex with NICD1 recruits CDK8: NOTCH1 Coactivator Complex [nucleoplasm] [nucleoplasm] + CDK8:CCNC [nucleoplasm] [nucleoplasm] => NOTCH1 Coactivator Complex:CDK8:CCNC [nucleoplasm] [nucleoplasm]
   Reactome R-HSA-1912393, PMID 15546612
   After NOTCH1 coactivator complex is assembled on a NOTCH-target promoter, MAML (mastermind-like) recruits CDK8 in complex with cyclin C (CDK:CCNC) (Fryer et al. 2004).
38. NOTCH1 binds DLL4: DLL4 [plasma membrane] [plasma membrane] + NOTCH1/Fringe-modified NOTCH1 [plasma membrane] [plasma membrane] => DLL4:NOTCH1 [plasma membrane] [plasma membrane]
   Reactome R-HSA-1980041, PMID 19524514, PMID 18824585, PMID 18824583
   NOTCH1 is activated by DLL4 ligand expressed on a neighboring cell. The interaction of NOTCH1 and DLL4 is enhanced when NOTCH1 is glycosylated by fringe-enzymes. Based on mouse studies, activation of NOTCH1 by DLL4 may be important in angiogenesis (Benedito et al. 2009). DLL4 may also be involved in T-cell development. Mouse Dll4 is expressed on thymic epithelial cells and its interaction with Notch1 expressed on hematopoietic progenitors is necessary for T-cell lineage commitment (Koch et al. 2008, Hozumi et al. 2008).
39. Cleavage of DNER:NOTCH1 complex releases NICD1: DNER:NOTCH1:DTX [plasma membrane] [plasma membrane] => NICD1:DTX [cytosol] [cytosol]
   stimulator: gamma-secretase complex [plasma membrane] [plasma membrane]
   Reactome R-HSA-1980112, PMID 15965470
   Binding of DNER to NOTCH1 induces gamma-secretase dependent cleavage of NOTCH1 at the S3 cleavage site and releases NOTCH1 intracellular domain into the cytosol. Cleavage of NOTCH1 at the S2 cleavage site by ADAM10/17, which should precede cleavage at the S3 site, has not been studied in the context of DNER-mediated NOTCH1 activation.